Rod1: innate immunity interactions
Curated in InnateDB. Organism: Mus musculus.

- Rod1 interacts with Irf8 (physical association; Rod1 dna). chromatin immunoprecipitation array, macrophage, ascites, PMID 21731497